CKAP4 (cytoskeleton-associated protein 4)
Signalling relations curated in SPIKE. Organism: Homo sapiens.

Interacts with: ASCC2 (IP) [PMID 16169070]; EGFR (Y2H) [PMID 17145710]